A drug

[Properties]
* Formula: C44H60N4O12
* Exact mass: 836.4208
* Mol weight: 836.97

[Efficacy]
* Antibacterial

[Class]
* Antibacterial
* DG01966  Antitubercular
* DG01598  Rifamycin antibiotic

This drug is Rifametane (USAN/INN).
KEGG drug D02551

[Classification]
* Drug groups > Antibacterial > DG01966  Antitubercular > DG01598  Rifamycin antibiotic
* Antimicrobials > Antibacterials > Nucleic acid synthesis inhibitor > Rifamycin

[Comment]
* Rifamycin derivative

[Cross-references]
* CAS: 94168-98-6
* PubChem: 17396722
* LigandBox: D02551
* NIKKAJI: J561.849E
